Organism: Escherichia coli K-12 MG1655
Location: Cell inner membrane; Peripheral membrane protein
Specific function: Specific function unknown

Metabolites
Adenosine triphosphate; ADP; Hydrogen ion; Phosphate; Potassium; Water

References
PMID 1288322, PMID 9278503, PMID 16738553, PMID 6146979, PMID 8905232

Protein: Protein kdpF (kdpF, b4513, UniProt P36937)